Pathway figure: The Q311X parkin mutation impacts on mitochondrial quality control by interfering with PARIS-mediated regulation of PGC1Alpha-TFEB signaling, which can be independently restored by rapamycin in a TFEB-dependent fashion
Paper: Mitochondrial Quality Control via the PGC1α-TFEB Signaling Pathway Is Compromised by Parkin Q311X Mutation But Independently Restored by Rapamycin. Almas Siddiqui, et al. J Neurosci. 2015 Sep 16;35(37):12833-12844. PMC4571606, Figure 14
Candidate Homo sapiens genes, from OCR of the figure and alias matching: PRKN, PPARGC1A, ZNF746, TFEB

Caption: The Q311X parkin mutation impacts on mitochondrial quality control by interfering with PARIS-mediated regulation of PGC1α-TFEB signaling, which can be independently restored by rapamycin in a TFEB-dependent fashion. Our data suggest that compromise of parkin E3 ligase activity in Q311X-expressing mutants results in increased PARIS levels and reductions in master PGC1α-TFEB signaling. This impacts in turn on mitochondrial quality control via effects on both mitochondrial and lysosomal biogenesis and function. Independent induction of TFEB activity by rapamycin can restore this signaling pathway along with abrogating detrimental effects of the Q311X mutation on mitochondrial function and neuronal cell viability.
